A glycan

Properties
Mass: 282.2
Composition: (LAra)2

This glycan is (LAra)2.
KEGG glycan G10097

Cross-references
CCSD
GlyTouCan: G13771VI
JCGGDB: JCGG-STR015163
